A glycan

## Properties
  Mass: 705.6
  Composition: (Gal)1 (GalNAc)1 (Glc)1 (S)2

The glycan described above: (Gal)1 (GalNAc)1 (Glc)1 (S)2
KEGG glycan G12303

## Cross-references
  CCSD
  GlyTouCan: G56688OU
  JCGGDB: JCGG-STR015941
